BCL7A (B-cell CLL/lymphoma 7A)
Signalling relations curated in SPIKE. Organism: Homo sapiens.

Upstream: MIRLET7B inhibits (-) BCL7A. quantitative RT-PCR [Huang 2007, PMID 18026111]
Upstream: ATM regulates (effect not stated) BCL7A by phosphorylation [Matsuoka 2007, PMID 17525332]
Interacts with: RELB [PMID 14743216]